Carbolines
Homo sapiens, Comparative Toxicogenomics Database, MeSH D002243

Carbolines analog results in increased expression of mRNA:
- AHR, AHRR, CYP1A1 (PMID 20449727)

Interactions in context:
- AHR protein affects the susceptibility to Carbolines (PMID 20449727)
- SLC6A3 protein results in increased susceptibility to Carbolines analog (PMID 15086525)

Effects on cell and tissue processes:
- Carbolines results in increased negative regulation of NF-kappaB transcription factor activity, in HEK293 Cells (PMID 24467387)
